Organism: Bacillus thuringiensis subsp. konkukian (strain 97-27)

Member: Thiol-disulfide oxidoreductase ResA, gene resA (BT9727_1356), UniProt Q6HL81
  Location: Cell membrane; Single-pass type II membrane protein
  Function: Thiol-disulfide oxidoreductase which is required in disulfide reduction during c-type cytochrome synthesis. May accept reducing equivalents from CcdA, leading to breakage of disulfide bonds in apocytochrome c; following this reduction heme can be covalently attached.
  Evidence for the pathway: by sequence model

Pathway: cytochrome c assembly (protein modification) in Bacillus thuringiensis subsp. konkukian (strain 97-27).
